Compound: Mycolactone D
KEGG compound C21276

Properties:
* Formula: C45H72O9
* Exact mass: 756.5176
* Mol weight: 757.05

Pathways:
* Type I polyketide structures (map01052)

Classification:
* Lipids > PK  Polyketides > PK04 Macrolides and lactone polyketides

Cross-references:
* PubChem: 318016698
